# alpha-pinene monooxygenase
KEGG reaction R06406

## Equation
alpha-Pinene + NADH + H+ + Oxygen <=> alpha-Pinene-oxide + NAD+ + H2O

## Compounds
  H2O (C00001, H2O)
  NAD+ (C00003, C21H28N7O14P2)
  NADH (C00004, C21H29N7O14P2)
  Oxygen (C00007, O2)
  H+ (C00080, H)
  alpha-Pinene-oxide (C02759, C10H16O)
  alpha-Pinene (C09880, C10H16)

## Substrate-product pairs
  NAD+ / NADH (RC00001)
  alpha-Pinene-oxide / alpha-Pinene (RC01509)

## Pathways
  Pinene, camphor and geraniol degradation (map00907)

## Enzymes
  (EC 1.14.13.-)
